Drug: Cyanocobalamin Co 58 (USP)
KEGG drug D03616
Also called: Cyanocobalamin (58Co) (INN); Dicopac kit (TN)

Efficacy:
Diagnostic aid, Radioactive agent

Classification:
Anatomical Therapeutic Chemical (ATC) classification > V VARIOUS > V09 DIAGNOSTIC RADIOPHARMACEUTICALS > V09X OTHER DIAGNOSTIC RADIOPHARMACEUTICALS > V09XX Various diagnostic radiopharmaceuticals > V09XX02 Cobalt (58Co) cyanocobalamine

Comment:
Diagnostic aid (pernicious anemia)
ATC code: V09XX02

Cross-references:
CAS: 18195-32-9
PubChem: 17397722
